ANPEP
Organism: Homo sapiens

Complexes listed under this subunit:
ANPEP x4 [PDB; PDB:9cam, PDB:9cao, PDB:5lhd]